MNXR162565: R hydroxy acetylthio acyl CoA thioesterase Acetylthio C40

Reaction: 3 Hydroxy 4 acetylthiobutanoic acid + CoA = 3 Hydroxy 4 acetylthiobutanyl CoA + H2O
Not balanced or not checked.
Compounds:
- 3 Hydroxy 4 acetylthiobutanoic acid (MNXM1092433; biggM:R_3h4atba)
- CoA (MNXM727276; chebi:57287), C21H32N7O16P3S, charge -4, SMILES CC(C)(COP(=O)([O-])OP(=O)([O-])OC[C@H]1O[C@@H](N2C=NC3=C2N=CN=C3N)[C@H](O)[C@@H]1OP(=O)([O-])[O-])[C@@H](O)C(=O)NCCC(=O)NCCS
- 3 Hydroxy 4 acetylthiobutanyl CoA (MNXM1092434; biggM:R_3h4atbcoa)
- H2O (WATER; mnx:WATER), H2O, charge 0, SMILES [H]O[H]

The same reaction in each source database:
- BiGG RHACOAET40 (R hydroxy acetylthio acyl CoA thioesterase Acetylthio C40): Coenzyme A + H+ + 3 Hydroxy 4 acetylthiobutanoic acid = H2O H2O + 3 Hydroxy 4 acetylthiobutanyl CoA
